Reaction: (5Z,8Z,11Z,14Z)-eicosatetraenoate + a 2-lysophosphatidylcholine = 1-acyl-2-(5Z,8Z,11Z,14Z-eicosatetraenoyl)-sn-glycero-3-phosphocholine + H2O
Not balanced or not checked.
Compounds:
- (5Z,8Z,11Z,14Z)-eicosatetraenoate (MNXM1107770; chebi:32395), C20H31O2, charge -1, SMILES CCCCC/C=C\C/C=C\C/C=C\C/C=C\CCCC(=O)[O-]
- a 2-lysophosphatidylcholine (MNXM1108004; metacycM:2-Lysophosphatidylcholines), C9H19NO7P*, charge 0, SMILES [*]C(=O)OC[C@@H](O)COP(=O)([O-])OCC[N+](C)(C)C
- 1-acyl-2-(5Z,8Z,11Z,14Z-eicosatetraenoyl)-sn-glycero-3-phosphocholine (MNXM146777; chebi:75063), C29H49NO8P*, charge 0, SMILES [*]C(=O)OC[C@H](COP(=O)([O-])OCC[N+](C)(C)C)OC(=O)CCC/C=C\C/C=C\C/C=C\C/C=C\CCCCC
- H2O (WATER; mnx:WATER), H2O, charge 0, SMILES [H]O[H]

The same reaction in each source database:
- MetaCyc: a 1-acyl-2-arachidonoyl-phosphatidylcholine + H2O => a 2-lysophosphatidylcholine + arachidonate + H+

Names: phospholipase A2
EC numbers: 3.1.1.4 (phospholipase A2)
Source identifiers: MetaCyc RXN-23558
MetaNetX MNXR200121
